Relations between molecules in a Homo sapiens pathway from HumanCyc.
The pairs below are inferred automatically from reactions and complexes. Any citations are for those, not for the pair itself.

- Each of molybdate, molybdopterin(3-) is consumed under control of GPHN [PMID 9990024, 11095995].
- molybdopterin adenine dinucleotide(3-) is consumed under control of GPHN [PMID 11095995].
- molybdate is used to produce adenosine 5'-monophosphate(2-) [PMID 9990024]; MoO2-molybdopterin cofactor(2-).
- molybdopterin(3-) is used to produce molybdopterin adenine dinucleotide(3-).
- molybdopterin adenine dinucleotide(3-) is used to produce MoO2-molybdopterin cofactor(2-), adenosine 5'-monophosphate(2-).
- GPHN controls production of adenosine 5'-monophosphate(2-) [PMID 9990024, 11095995]; MoO2-molybdopterin cofactor(2-), molybdopterin adenine dinucleotide(3-) [PMID 11095995].
- molybdate reacts with molybdopterin adenine dinucleotide(3-).

Genes (1): GPHN
Small molecules (5): MoO2-molybdopterin cofactor(2-); adenosine 5'-monophosphate(2-); molybdate; molybdopterin adenine dinucleotide(3-); molybdopterin(3-)

Pathway: molybdenum cofactor biosynthesis